Pathway: protoheme biosynthesis
Organism: Actinobacillus pleuropneumoniae serotype 3 (strain JL03)

Class: Porphyrin-containing compound metabolism

Sub-pathway: protoheme from protoporphyrin-IX
Step 1 of 1: Ferrochelatase, gene hemH (APJL_1983), UniProt B0BTL7, EC 4.98.1.1
  heme b + 2 H(+) = protoporphyrin IX + Fe(2+) [RHEA:22584]
  Location: Cytoplasm
  Evidence for the pathway: by sequence model
